Differential metabolism between biofilm and suspended Pseudomonas aeruginosa cultures in bovine synovial fluid by 2D NMR-based metabolomics
Differential metabolism between biofilm and suspended Pseudomonas aeruginosa cultures in bovine synovial fluid by 2D NMR-based metabolomics. Abigail Leggett, et al. Sci Rep. 2022;12:17317. PMC9569359, F7

Metabolic pathway map displaying significant metabolite quantity differences between the suspended and lawn biofilm cultures. Metabolites with a fold change (FC) (biofilm/suspended) > 2 are red indicating higher levels in biofilm and FC < 0.5 are blue indicating higher levels in suspended culture. Pathways showing significant changes between suspended culture and biofilm have the arrows color-coded including alanine metabolism (purple), creatine metabolism (brown), glutathione metabolism (dark blue), choline metabolism (green), and the TCA cycle (orange). Metabolites that were detected but the fold change is less than two-fold are shown in black and metabolites not detected are shown in gray (GABA gamma-aminobutyric acid, aKG alpha-ketoglutarate, ATP adenosine triphosphate, ADP adenosine diphosphate, NAD nicotinamide adenine dinucleotide, NADH nicotinamide adenine dinucleotide reduced, GPC glycerophosphocholine, G-3-P glycerol-3-phosphate, PC phosphorylcholine, GPE glycerophosphoethanolamine).
